Pathway figure: IBD pathogenesis
Paper: Tannins as Therapeutic Agents for Ulcerative Colitis: Mechanisms and Prospects in Regulating Gut Inflammatory-Oxidative Homeostasis. Yanling Li, et al. Molecules. 2026 Apr;31(7). PMC13074390, F1

Caption: Schematic representation of IBD pathogenesis. This figure shows the bidirectional regulatory network between the brain, intestine and gut microbiota through neural, endocrine, immune and metabolic pathways; the core regulatory pathways are marked with blue dashed lines, and cells and molecules with different functions are identified by differentiated graphics. Different colors represent distinct components of gut microbiota and signaling molecules: red circular, green rod-shaped, purple rod-shaped, and brown curved rod-shaped symbols represent different types of gut microbiota; blue triangular symbols represent neurotransmitters; yellow clustered symbols represent short-chain fatty acids
